Dihydrotestosterone
Pan troglodytes, Comparative Toxicogenomics Database, MeSH D013196

Interactions in context:
- 1,1-bis(4-hydroxyphenyl)-2,2-dichloroethylene inhibits the reaction [Dihydrotestosterone binds to and results in increased activity of AR protein] (PMID 30649549)
- Dihydrotestosterone binds to and results in increased activity of AR protein (PMID 30649549)
- hydroxyflutamide inhibits the reaction [Dihydrotestosterone binds to and results in increased activity of AR protein] (PMID 30649549)
